Possible Homo sapiens genes, matched automatically to the figure's text: TSC2, TSC1, MTOR

Caption: Schematic model for inhibition of cell proliferation by EGCG analogs.
Paper: Novel epigallocatechin gallate (EGCG) analogs activate AMP-activated protein kinase pathway and target cancer stem cells. Di Chen, et al. Bioorg Med Chem. ;20(9):3031-3037. PMC3334407, Figure 5
Pathway figure: Schematic model for inhibition of cell proliferation by EGCG analogs
